# VPS11
Organism: Homo sapiens
Identifier: Q9H270
Protein name: Vacuolar protein sorting-associated protein 11 homolog

Regulation collected from pathway and interaction resources:
BIRC6+RPS27A complex activates VPS11 [SIGNOR; PMID 34199813]
BIRC6+UBA52 complex activates VPS11 [SIGNOR; PMID 34199813]
BIRC6+UBB complex activates VPS11 [SIGNOR; PMID 34199813]
BIRC6+UBC complex activates VPS11 [SIGNOR; PMID 34199813]
MARK3 (MAP/microtubule affinity-regulating kinase 3) acts on VPS11 [HPRD, PhosphoPoint, SPIKE; PMID 16169070]
RPS27A+UBE2A complex activates VPS11 [SIGNOR; PMID 34199813]
RPS27A+UBE2B complex activates VPS11 [SIGNOR; PMID 34199813]
RPS27A+UBE2C complex activates VPS11 [SIGNOR; PMID 34199813]
RPS27A+UBE2D1 complex activates VPS11 [SIGNOR; PMID 34199813]
RPS27A+UBE2D2 complex activates VPS11 [SIGNOR; PMID 34199813]
RPS27A+UBE2D3 complex activates VPS11 [SIGNOR; PMID 34199813]
RPS27A+UBE2D4 complex activates VPS11 [SIGNOR; PMID 34199813]
RPS27A+UBE2E1 complex activates VPS11 [SIGNOR; PMID 34199813]
RPS27A+UBE2E2 complex activates VPS11 [SIGNOR; PMID 34199813]
RPS27A+UBE2E3 complex activates VPS11 [SIGNOR; PMID 34199813]
RPS27A+UBE2G1 complex activates VPS11 [SIGNOR; PMID 34199813]
RPS27A+UBE2G2 complex activates VPS11 [SIGNOR; PMID 34199813]
RPS27A+UBE2H complex activates VPS11 [SIGNOR; PMID 34199813]
RPS27A+UBE2I complex activates VPS11 [SIGNOR; PMID 34199813]
RPS27A+UBE2J1 complex activates VPS11 [SIGNOR; PMID 34199813]
RPS27A+UBE2J2 complex activates VPS11 [SIGNOR; PMID 34199813]
RPS27A+UBE2K complex activates VPS11 [SIGNOR; PMID 34199813]
RPS27A+UBE2L3 complex activates VPS11 [SIGNOR; PMID 34199813]
RPS27A+UBE2L5 complex activates VPS11 [SIGNOR; PMID 34199813]
RPS27A+UBE2L6 complex activates VPS11 [SIGNOR; PMID 34199813]
RPS27A+UBE2M complex activates VPS11 [SIGNOR; PMID 34199813]
RPS27A+UBE2N complex activates VPS11 [SIGNOR; PMID 34199813]
RPS27A+UBE2NL complex activates VPS11 [SIGNOR; PMID 34199813]
RPS27A+UBE2Q1 complex activates VPS11 [SIGNOR; PMID 34199813]
RPS27A+UBE2Q2 complex activates VPS11 [SIGNOR; PMID 34199813]
RPS27A+UBE2R2 complex activates VPS11 [SIGNOR; PMID 34199813]
RPS27A+UBE2S complex activates VPS11 [SIGNOR; PMID 34199813]
RPS27A+UBE2T complex activates VPS11 [SIGNOR; PMID 34199813]
RPS27A+UBE2U complex activates VPS11 [SIGNOR; PMID 34199813]
RPS27A+UBE2V1 complex activates VPS11 [SIGNOR; PMID 34199813]
RPS27A+UBE2V2 complex activates VPS11 [SIGNOR; PMID 34199813]
RPS27A+UBE2W complex activates VPS11 [SIGNOR; PMID 34199813]
RPS27A+UBE2Z complex activates VPS11 [SIGNOR; PMID 34199813]
UBA52+UBE2A complex activates VPS11 [SIGNOR; PMID 34199813]
UBA52+UBE2B complex activates VPS11 [SIGNOR; PMID 34199813]
UBA52+UBE2C complex activates VPS11 [SIGNOR; PMID 34199813]
UBA52+UBE2D1 complex activates VPS11 [SIGNOR; PMID 34199813]
UBA52+UBE2D2 complex activates VPS11 [SIGNOR; PMID 34199813]
UBA52+UBE2D3 complex activates VPS11 [SIGNOR; PMID 34199813]
UBA52+UBE2D4 complex activates VPS11 [SIGNOR; PMID 34199813]
UBA52+UBE2E1 complex activates VPS11 [SIGNOR; PMID 34199813]
UBA52+UBE2E2 complex activates VPS11 [SIGNOR; PMID 34199813]
UBA52+UBE2E3 complex activates VPS11 [SIGNOR; PMID 34199813]
UBA52+UBE2G1 complex activates VPS11 [SIGNOR; PMID 34199813]
UBA52+UBE2G2 complex activates VPS11 [SIGNOR; PMID 34199813]
UBA52+UBE2H complex activates VPS11 [SIGNOR; PMID 34199813]
UBA52+UBE2I complex activates VPS11 [SIGNOR; PMID 34199813]
UBA52+UBE2J1 complex activates VPS11 [SIGNOR; PMID 34199813]
UBA52+UBE2J2 complex activates VPS11 [SIGNOR; PMID 34199813]
UBA52+UBE2K complex activates VPS11 [SIGNOR; PMID 34199813]
UBA52+UBE2L3 complex activates VPS11 [SIGNOR; PMID 34199813]
UBA52+UBE2L5 complex activates VPS11 [SIGNOR; PMID 34199813]
UBA52+UBE2L6 complex activates VPS11 [SIGNOR; PMID 34199813]
UBA52+UBE2M complex activates VPS11 [SIGNOR; PMID 34199813]
UBA52+UBE2N complex activates VPS11 [SIGNOR; PMID 34199813]
UBA52+UBE2NL complex activates VPS11 [SIGNOR; PMID 34199813]
UBA52+UBE2Q1 complex activates VPS11 [SIGNOR; PMID 34199813]
UBA52+UBE2Q2 complex activates VPS11 [SIGNOR; PMID 34199813]
UBA52+UBE2R2 complex activates VPS11 [SIGNOR; PMID 34199813]
UBA52+UBE2S complex activates VPS11 [SIGNOR; PMID 34199813]
UBA52+UBE2T complex activates VPS11 [SIGNOR; PMID 34199813]
UBA52+UBE2U complex activates VPS11 [SIGNOR; PMID 34199813]
UBA52+UBE2V1 complex activates VPS11 [SIGNOR; PMID 34199813]
UBA52+UBE2V2 complex activates VPS11 [SIGNOR; PMID 34199813]
UBA52+UBE2W complex activates VPS11 [SIGNOR; PMID 34199813]
UBA52+UBE2Z complex activates VPS11 [SIGNOR; PMID 34199813]
UBB+UBE2A complex activates VPS11 [SIGNOR; PMID 34199813]
UBB+UBE2B complex activates VPS11 [SIGNOR; PMID 34199813]
UBB+UBE2C complex activates VPS11 [SIGNOR; PMID 34199813]
UBB+UBE2D1 complex activates VPS11 [SIGNOR; PMID 34199813]
UBB+UBE2D2 complex activates VPS11 [SIGNOR; PMID 34199813]
UBB+UBE2D3 complex activates VPS11 [SIGNOR; PMID 34199813]
UBB+UBE2D4 complex activates VPS11 [SIGNOR; PMID 34199813]
UBB+UBE2E1 complex activates VPS11 [SIGNOR; PMID 34199813]
UBB+UBE2E2 complex activates VPS11 [SIGNOR; PMID 34199813]
UBB+UBE2E3 complex activates VPS11 [SIGNOR; PMID 34199813]
UBB+UBE2G1 complex activates VPS11 [SIGNOR; PMID 34199813]
UBB+UBE2G2 complex activates VPS11 [SIGNOR; PMID 34199813]
UBB+UBE2H complex activates VPS11 [SIGNOR; PMID 34199813]
UBB+UBE2I complex activates VPS11 [SIGNOR; PMID 34199813]
UBB+UBE2J1 complex activates VPS11 [SIGNOR; PMID 34199813]
UBB+UBE2J2 complex activates VPS11 [SIGNOR; PMID 34199813]
UBB+UBE2K complex activates VPS11 [SIGNOR; PMID 34199813]
UBB+UBE2L3 complex activates VPS11 [SIGNOR; PMID 34199813]
UBB+UBE2L5 complex activates VPS11 [SIGNOR; PMID 34199813]
UBB+UBE2L6 complex activates VPS11 [SIGNOR; PMID 34199813]
UBB+UBE2M complex activates VPS11 [SIGNOR; PMID 34199813]
UBB+UBE2N complex activates VPS11 [SIGNOR; PMID 34199813]
UBB+UBE2NL complex activates VPS11 [SIGNOR; PMID 34199813]
UBB+UBE2Q1 complex activates VPS11 [SIGNOR; PMID 34199813]
UBB+UBE2Q2 complex activates VPS11 [SIGNOR; PMID 34199813]
UBB+UBE2R2 complex activates VPS11 [SIGNOR; PMID 34199813]
UBB+UBE2S complex activates VPS11 [SIGNOR; PMID 34199813]
UBB+UBE2T complex activates VPS11 [SIGNOR; PMID 34199813]
UBB+UBE2U complex activates VPS11 [SIGNOR; PMID 34199813]
UBB+UBE2V1 complex activates VPS11 [SIGNOR; PMID 34199813]
UBB+UBE2V2 complex activates VPS11 [SIGNOR; PMID 34199813]
UBB+UBE2W complex activates VPS11 [SIGNOR; PMID 34199813]
UBB+UBE2Z complex activates VPS11 [SIGNOR; PMID 34199813]
UBC+UBE2A complex activates VPS11 [SIGNOR; PMID 34199813]
UBC+UBE2B complex activates VPS11 [SIGNOR; PMID 34199813]
UBC+UBE2C complex activates VPS11 [SIGNOR; PMID 34199813]
UBC+UBE2D1 complex activates VPS11 [SIGNOR; PMID 34199813]
UBC+UBE2D2 complex activates VPS11 [SIGNOR; PMID 34199813]
UBC+UBE2D3 complex activates VPS11 [SIGNOR; PMID 34199813]
UBC+UBE2D4 complex activates VPS11 [SIGNOR; PMID 34199813]
UBC+UBE2E1 complex activates VPS11 [SIGNOR; PMID 34199813]
UBC+UBE2E2 complex activates VPS11 [SIGNOR; PMID 34199813]
UBC+UBE2E3 complex activates VPS11 [SIGNOR; PMID 34199813]
UBC+UBE2G1 complex activates VPS11 [SIGNOR; PMID 34199813]
UBC+UBE2G2 complex activates VPS11 [SIGNOR; PMID 34199813]
UBC+UBE2H complex activates VPS11 [SIGNOR; PMID 34199813]
UBC+UBE2I complex activates VPS11 [SIGNOR; PMID 34199813]
UBC+UBE2J1 complex activates VPS11 [SIGNOR; PMID 34199813]
UBC+UBE2J2 complex activates VPS11 [SIGNOR; PMID 34199813]
UBC+UBE2K complex activates VPS11 [SIGNOR; PMID 34199813]
UBC+UBE2L3 complex activates VPS11 [SIGNOR; PMID 34199813]
UBC+UBE2L5 complex activates VPS11 [SIGNOR; PMID 34199813]
UBC+UBE2L6 complex activates VPS11 [SIGNOR; PMID 34199813]
UBC+UBE2M complex activates VPS11 [SIGNOR; PMID 34199813]
UBC+UBE2N complex activates VPS11 [SIGNOR; PMID 34199813]
UBC+UBE2NL complex activates VPS11 [SIGNOR; PMID 34199813]
UBC+UBE2Q1 complex activates VPS11 [SIGNOR; PMID 34199813]
UBC+UBE2Q2 complex activates VPS11 [SIGNOR; PMID 34199813]
UBC+UBE2R2 complex activates VPS11 [SIGNOR; PMID 34199813]
UBC+UBE2S complex activates VPS11 [SIGNOR; PMID 34199813]
UBC+UBE2T complex activates VPS11 [SIGNOR; PMID 34199813]
UBC+UBE2U complex activates VPS11 [SIGNOR; PMID 34199813]
UBC+UBE2V1 complex activates VPS11 [SIGNOR; PMID 34199813]
UBC+UBE2V2 complex activates VPS11 [SIGNOR; PMID 34199813]
UBC+UBE2W complex activates VPS11 [SIGNOR; PMID 34199813]
UBC+UBE2Z complex activates VPS11 [SIGNOR; PMID 34199813]
FOXP3 (Forkhead box protein P3) regulates transcription of VPS11 [HTRIdb; PMID 20554955]
Binding partners, no direction known: BCAR1 [HPRD, SPIKE; PMID 16169070]; KRTAP10-8 [HuRI, IntAct; PMID 25416956, 32296183]; LSM1 [HPRD, SPIKE; PMID 15231747, 16189514]; RAB7A [BioGRID, HINT; PMID 35662671, 25445562, 28325809]; TFAP2B [HPRD, SPIKE; PMID 16169070]; TGFBRAP1 [HINT, IntAct; PMID 25266290, 26496610, 33961781, 35271311]; VPS16 [HINT, HPRD, IntAct, Lit-BM-17; PMID 11382755, 23901104, 26496610, 33961781, 35271311, 26463206]; VPS18 [HINT, HPRD, IntAct, Lit-BM-17; PMID 11382755, 23901104, 26496610, 33961781, 25783203, 26186194]; VPS33A [HINT, HPRD, IntAct; PMID 11382755, 26496610, 29778605, 33961781, 35271311]; VPS39 [HINT, HuRI, IntAct, Lit-BM-17; PMID 23901104, 33422265, 33961781, 35271311, 32296183, 26186194, 26463206]; VPS41 [HINT, IntAct; PMID 25500191, 33422265, 33961781]

Intercellular roles and location: intracellular